Increase, Cytotoxicity (renal tubular cell)
Key event 709, AOP-Wiki

Level of organisation: Cellular
Cell type: kidney tubule cell
Component: process cell death (GO:0008219), object kidney tubule cell (CL:1000507), action increased
Upstream events: Increased, Accumulation of alpha2u microglobulin (proximal tubular epithelium); Increase, Mitochondrial dysfunction; Disruption, Lysosome; Mitochondrial ATP production, decreased
Downstream events: Increase, Regenerative cell proliferation (tubular epithelial cells); Occurrence, Kidney toxicity

Part of:
- Alpha2u-microglobulin cytotoxicity leading to renal tubular adenomas and carcinomas (in male rat) (AOP 105, as key event)
- Inhibition of mitochondrial DNA polymerase gamma leading to kidney toxicity (AOP 256, as key event)
- Receptor mediated endocytosis and lysosomal overload leading to kidney toxicity (AOP 257, as key event)
- Renal protein alkylation leading to kidney toxicity (AOP 258, as key event)
- Inhibition of mitochondrial electron transport chain (ETC) complexes leading to kidney toxicity (AOP 437, as key event)

How it works:
The renal proximal tubule is a crucial section of the nephron, responsible for the bulk of its reabsorption capabilities. About 60-70% of glomerular filtrate such as water, small molecules, and important ions, as well as nearly all the filtered amino acids, small peptides, and glucose are reabsorbed in the proximal tubule (Carson, 2019). The process of solute reabsorption is highly energetically expensive, making the proximal tubules the renal region of highest oxygen consumption. The microvilli, densely packed to form the brush border apical surface of the tubules, have abundant elongated mitochondria to sustain the energetic demand of their function (Carlson, 2019). The introduction of heavy metals into the kidneys causes aggregation in the proximal tubules due to their high mitochondrial content, leading to inhibition of the electron transport chain and reactive oxygen species (ROS) production. This area is particularly susceptible to heavy metal toxicity due to the abundance of mitochondria, as well as the fact that, regardless of toxicity, approximately 70% of cation absorption and transport passes through the proximal tubules (Barbier et al., 2005). Some heavy metal transport into the proximal tubules is conducted by MRP-1 and MRP-2 (ATP binding cassette-multidrug resistance proteins), and characterize toxicity by GSH depletion as some metals such as arsenic bind GSH and increased oxidative stress induced by free radicals (Sabath & Robles-Osorio, 2012). This oxidative stress causes disruption to mitochondrial homeostasis and mitophagy in proximal tubular epithelial cells by altering PPAR (peroxisome proliferator-activated receptor) (Small et al., 2018). At high enough concentrations of toxic heavy metals they can lead to cytotoxicity and cell death. An issue with assessment of kidney function is that the kidneys notoriously compensate for loss of function, leading to the appearance of adverse affects only at a late onset when there is very severe levels of damage (de Burbure et al., 2003).
Cell Death and Cytotoxicity
Cell death is a variety of processes defined by a cell ceasing to perform its function. This could happen by a variety of mechanisms. Apoptosis is a programmed physiological sequence leading to controlled cell death deemed necessary for the fitness and survival of the organism (cell is redundant, dysfunctional, cancerous, etc.) (Choi et al., 2019). Apoptosis, in the case of DNA damage, can be induced by free radicals produced as a result of heavy metal exposure, as shown in ex-vivo studies (Miller et al., 2002). Another cause by heavy metal exposure is physical and structural damage to mitochondria, damaging cellular metabolism and ATP production. There are many possible stressors that may lead to cell death, the effects exhibited depend on the cell type and the severity of the stress (Liu et al., 2018). Some modes of cell death include: apoptosis (programmed cell death), necrosis (uncontrolled cell death), and aging-caused cell death, known as senescent death (Liu et al., 2018).
Apoptosis, also referred to as programmed cell death, is the predetermined procedure by which an organism disposes of cells that are no longer productive (Liu et al., 2018; Elmore, 2007). Apoptosis biochemically manifests as cytoplasmic shrinkage, cytoskeleton collapse, chromatin condensation (pyknosis), nuclear fragmentation (karyorrhexis), mitochondrial dysfunction, cytochrome c release, altered Bcl-2 family protein expression or activation, plasma membrane blebbing, and in larger cells, the formation of apoptotic bodies. The surface of cells undergoing apoptosis is chemically altered to signal nearby cells and macrophages that then rapidly engulf them before they spill their contents (Alberts et al., 2014; Choi et al., 2019). Apoptosis occurs in three general phases: initiation, effector, and final. Variation can be seen as the initiation phase is dependant on stimuli, and there are two effector phase modes; an extrinsic and intrinsic pathways. Regardless of the pathway of the first 2 phases, the final stage of apoptosis is caspase-3 activation (Priant et al., 2019). The initiation and execution of apoptosis and other cell death processes is induced by the proteolytic activity of caspase as it cleaves the aspartic acid residues of proteins. The caspases can be broadly divided into two groups: those that are mainly involved in apoptosis (caspase-2, -3, -6, -7, -8, -9, and -10) and those related to caspase-1, whose primary role appears to be cytokine processing and pro-inflammatory cell death (caspase-1, -4, -5, -11, -12, -13, and -14). The apoptotic caspases can further be divided into initiator caspases (caspase-2, -8, -9, and -10) and executioner caspases (caspase-3, -6, and-7) (Fink & Cookson, 2005). Once the initial caspase activation occurs the resultant caspase cascade is irreversible (Alberts et al., 2014).
The extrinsic pathway, also known as the death receptor-mediated pathway, involves the ligation of death receptors determining the activation of caspase-8. Caspase-8 further activates downstream caspases leading to apoptosis (Priante et al., 2019). This pathway is triggered by extracellular signalling proteins binding to cell-surface death receptors. A well understood example of this process is the activation of the Fas receptor on the surface of a target cell by Fas ligand (FasL) on the surface of a cytotoxic lymphocyte (Alberts et al., 2014). In this process, the cytosolic Fas death receptor binds intracellular adaptor proteins. This complex then binds initiator, caspases, primarily caspase-8, forming a death-inducing signalling complex (DISC). The initiator caspases, once dimerized and activated in the DISC, activate downstream executioner caspases to induce apoptosis (Nair et al., 2014). In some cells, the extrinsic pathway recruits the intrinsic apoptotic pathway to amplify the caspase cascade. These pathways are linked by caspase-8, that triggers the caspase cascade and the protein, Bid (Priante et al., 2019; Alberts et al., 2014). Type I cells act independent of mitochondria for the induction of Fas death receptor-mediated apoptosis, and have therefore optimized the extrinsic pathway. Thymocytes or cells responsible for the immune system in general, for example, are expected to signal each other or target cells through membrane bound ligands, like FasL and TRAIL (Ozoren and El-Deiry, 2002).
The intrinsic pathway is often referred to as the mitochondrial pathway of apoptosis. Pro-apoptotic Bcl-2 family proteins, Bax and Bak, create pores on the outer mitochondrial membrane, determining the release of apoptogenic factors, such as cytochrome c. In the cytosol, cytochrome c binds to, and stimulates, conformational modifications in the adaptor protein, Apaf-1, thus leading to the enrolment and activation of caspase-9. Caspase-9 further activates executioner caspases to elicit apoptosis (Priante et al., 2019). Type II cells are mitochondria-dependent, where the mitochondria are crucial to ensure successful apoptosis. For example, liver and kidney cells are responsible for the detoxification of the blood from chemicals toxicants, many of which are cytotoxic and genotoxic agents known to predominantly activate the intrinsic pathway (Ozoren and El-Deiry, 2002).
In a study conducted by Eichler et al. (2006), cultured murine podocytes were incubated for three days with arsenite, cadmiuim, or mercury, as well as an equimolar combination of the three to test the modes and extent of apoptosis induced by the exposure. It was seen that the mix of metal exposure showed significantly fewer apoptotic affects, indicating an antagonistic affect of the metals over an additive or synergistic toxicity. It was also seen that the apoptosis observed in the separate metal tests showed a ~400% increase of caspase 8 activity as well as ~500% upregulation of Fas, factors of the extrinsic pathway. No significant change was seen to the intrinsic pathway factors. The results of this experiment indicate that heavy metals favour extrinsic apoptosis as their method of cytotoxicity.
Necrosis is characterized as passive, accidental cell death resulting from environmental perturbation with uncontrolled release of inflammatory cellular contents (Fink & Cookson, 2005). Contrastingly, apoptosis is an active, intentional, programmed process of autonomous cellular dismantling that avoids eliciting inflammation. These modes would then be categorized into Accidental Cell Death (ACD) and Regulated Cell Death (RCD), respectively fitting necrosis and apoptosis (Choi et al., 2019). Necrosis biochemically manifests through plasma membrane rupture, cell swelling and lysis, energy decline, DAMP release, and emptying of cell contents (Choi et al., 2019; Thiebault et al., 2007). The caspases governing inflammatory cell death, such as necrosis, are caspases-1, -4, -5, -11, -12, -13, and -14 (Fink and Cookson, 2005). Cell fate could be decided by a number of factors. For instance, ATP is required for the execution of apoptosis, so, when lacking, apoptosis is disabled, making the mode of cell death ATP dependent (Shaki et al., 2012). Between apoptosis and necroptosis, cell fate is influenced primarily by the availability of caspase-8 and the cellular or X-linked inhibitors of apoptosis proteins (cIAP1, cIAP2, XIAP). Thiebault et al. (2007) studied the mechanism of cell mortality induced by uranium in NRK-52E cells and found that after low exposure to uranium (below the CI50 concentration, 500µL), apoptotic cell death was observed, whereas higher exposure to uranium resulted in necrotic cell death. Multiple types of death can be observed simultaneously in tissues exposed to the same stimulus, and the local intensity of a particular stimulus may influence the cell death mechanism (Fink and Cookson, 2005).

How it is measured or detected:
Assay Type & Measured Content | Description | Dose Range Studied | Assay Characteristics (Length/Ease of use/Accuracy)
Kidney function assay Measuring total urinary protein, albumin, transferrin, b2-microglobulin, retinolbinding protein, brush border tubular antigens, N-acetyl-b-Dglucosaminidase activity, serum and urinary creatine (de Burbure et al., 2003) | “All analyses of a given parameter were performed under similar experimental conditions in the same laboratories within 6mo of collection. Total urinary protein (Prot-T-U) was determined by the Coomassie blue G250 binding method. Albumin (Alb-U), transferrin (Transf-U), β2-microglobulin (β2m-U), and retinolbinding protein (RBP-U) in urine were quantified by latex immunoassay (Bernard & Lauwerys, 1983). Acceptable limits for precision and accuracy of measurements and external quality controls were the same as those described in the Cadmibel study (Lauwerys et al., 1990). The brush border tubular antigens (BBA-U) were analyzed by a sandwich enzyme-linked immunoassay using monoclonal antibodies (Mutti et al., 1985). The total activity of N-acetyl-β-Dglucosaminidase (NAG-T-U) in urine was determined colorimetrically using a kit (PPR Diagnostics Ltd.) as described elsewhere (Price et al., 1996). Only total NAG (NAG-T) was used for the purpose of this study. Serum and urinary creatinine (Creat-U) were measured by the methods of Heinegard and Tiderström (1973), and Jaffé, respectively (Henry, 1965).” (de Burbure et al., 2003) | “The soil contamination in the area varied from 100 to 1700ppm lead (with values higher than 1000ppm in the immediate vicinity of the factories), 0.7 to 233ppm cadmium, and 101 to 22,257ppm zinc, with the highest concentrations being recorded within 500 m of the 2 factories” |
N-ACETYL-b-D-GLUCOSAMINIDASE (NAG) ASSAY Measuring NAG urinary content (Lim et al., 2016) | “Urinary NAG activity was measured by using NAG Quantitative Kit (Shionogi, Osaka, Japan). After storing a synthetic substrate solution (1 mL) at 37°C for five minutes, the solution was mixed with the supernatant of the urine samples (50 mL) received after centrifugation. After storing it at 37°C for 15 min, stopping solution (2 mL) was added to and mixed with it. By using a spectrophotometer, its fluorescence intensities were measured with a wavelength of 580 nm (13,14). Urinary β2-MG was measured by using Enzygnost β2-MG Micro Kit (Behring Institute, Mannheim, Germany). Its method used the principle of solid phase enzyme-linked immunosorbent assay (ELISA). Monoclonal anti-β2-MG antibody and anti-2-MG-horseradish peroxidase conjugate solution were used. After that, color intensities were measured with a wavelength of 450 nm by using a spectrophotometer (13,14).” (Lim et al., 2016) | Cd & Pb | Fast, easy, accurate
MTT Assay (cytotoxicity) Measuring Cell Viability (Thiebault et al., 2007; Shaki et al., 2012) | This assay is a quantitative and sensitive method of detection of cell proliferation, measuring the growth rate of cells via activity and absorbance. It relies on the reduction of MTT (yellow, water-soluble tetrazolium dye) by mitochondrial dehydrogenases, to purple colored formazan crystals. The samples are then analyzed via spectrophotometry (550 nm). This assay can also be used to asses electron transport function. | 50, 100 and 500 μM of uranyl acetate; 0-1000µM U | Long Easy/Difficult High accuracy (mathematical measurement) Medium Precision
LDH Cytotoxicity Assay Measuring Necrosis via Lactate Dehydrogenase release (Thiebault et al., 2007) | LDH is released into extracellular space when the plasma membrane is damaged. To detect the leakage of LDH into cell culture medium as a measurement of membrane integrity, a tetrazolium salt is used in this assay. LDH oxidizes lactate to generate NADH, which then reacts with WST to generate a yellow colour. LDH activity can then be quantified by spectrophotometer or plate reader. | 15, 30 µM Cd | Fast, easy, high accuracy
Caspase-3 and -8 colorimetric assay, Caspase-9 fluoresceine assay Measuring apoptosis initiation and execution via caspases 3, 8, 9 activity (Thiebault et al., 2007) | After cell lysate centrifugation, 10 µL of the supernatant was incubated with 80 µL of the caspase assay buffer and 10 µL of the colorimetric caspase-3 (Acetyl-asp-glu-val-asp-p-nitroanilide) or caspase-8 (Acetyl-ile-glu-thr-asp-p-nitroaniline) substrate. Plates were incubated for 90 min at 37° C and absorbance was read at 405 nm with a Statfax-2100 microplate reader. Fluorescence intensity of cell suspensions measuring caspase-9 activity was measured at an excitation wavelength of 490 nm and an emission wavelength of 530 nm with fluorescence spectrophotometer. | 0-800µM U | Long, difficult, high accuracy
“Techniques such as micropuncture, microinjection [1, 6, 18] and microperfusion of isolated tubules [14] have made it possible to map the reabsorption of the heavy metals along the different segments of the nephron.” (Barbier et al., 2005)
“Pb2+ , Hg2+ induced glomerular and tubular damage characterized by a reduced GFR, glycosuria, proteinuria and a rapid obstruction of the tubular system [13]” (Barbier et al., 2005)
“Concerning chronic intoxication, most heavy metals (Cd2+ , Hg2+ , Pb2+ ) induced a Fanconi syndrome characterized by a decrease of the GFR, an increase in urinary flow rate, proteinuria, glycosuria, aminoaciduria and excessive loss of major ions.” (Barbier et al., 2005)
“In the proximal tubule, Cd2+ has been shown to decrease phosphate and glucose transport by inhibiting the NaPi and the Na/glucose cotransporters respectively.” (Barbier et al., 2005)
“In the kidney, Cd mainly affects PCT cells. This damage manifests clinically as low molecular weight proteinuria,
aminoaciduria, bicarbonaturia, glycosuria and phosphaturia. Tubular damage markers such as alpha-1-microglobulin, beta-2-microglobulin, NAG and KIM-1 (kidney injury molecule-1) are useful in detecting early tubular damage.” (Sabath & Robles-Osorio, 2012)

Taxonomic applicability:
All animals with kidneys containing renal proximal tubules.

References:
Alberts, B., Johnson, A., Lewis, J., Raff, M., Roberts, K., & Walter, P. (2014). Molecular biology of the cell. New York: Garland Science. Retrieved from https://www.ncbi.nlm.nih.gov/books/NBK21054/
Barbier, O., Jcquillet, G., Tauc, M., Cougnon, M., & Poujeol, P. (2005). Effect of heavy metals on, and handling by, the kidney. Nephron Physiology, 99, 105-110. doi:10.1159/000083981
Belyaeva, E. A., Sokolova, T. V., Emelyanova, L. V., & Zakharova, I. O. (2012). Mitochondrial electron transport chain in heavy metal-induced neurotoxicity : Effects of cadmium , mercury , and copper. The scientific world, 2012, 1-14. doi:10.1100/2012/136063
Carlson, B. M. (2019). The urinary system. The Human Body Academic Press, , 357-372. doi:https://doi.org/10.1016/B978-0-12-804254-0.00013-2
Choi, M. E., Price, D. R., Ryter, S. W., & Choi, A. M. K. (2019). Necroptosis: A crucial pathogenic mediator of human disease. JCI Insight, 4(15), 1-16. doi:10.1172/jci.insight.128834
Chomchan, R., Siripongvutikorn, S., Malyam, P., Saibandith, B., & Puttarak, P. (2018). Protective effect of selenium-enriched ricegrass juice against cadmium-induced toxicity and DNA damage in HEK293 kidney cells. Foods, 7, 81. doi:10.3390/foods7060081
De Burbure , C., Buchet , J., Bernard , A., Leroyer , A., Nisse , C., Haguenoer , J., Bergamaschi E., & Mutti, A. (2003). Biomarkers of Renal Effects in Children and Adults with Low Environmental Exposure to Heavy Metals. Journal of Toxicology and Environmental Health Part A, 66:9, 783-798, DOI: 10.1080/15287390306384
Fink, S. L., & Cookson, B. T. (2005). Apoptosis, pyroptosis, and necrosis: Mechanistic description of dead and dying eukaryotic cells. Infection and Immunity, 73(4), 1907-1916. doi:73/4/1907 [pii]
Guéguen, Y., Suhard, D., Poisson, C., Manens, L., Elie, C., Landon, G., . . . Tessier, C. (2015). Low-concentration uranium enters the HepG2 cell nucleus rapidly and induces cell stress response. Toxicology in Vitro, 30, 552-560. doi:10.1016/j.tiv.2015.09.004
Hao, Y., Huang, J., Liu, C., Li, H., Liu, J., Zeng, Y., . . . Li, R. (2016). Differential protein expression in metallothionein protection from depleted uranium-induced nephrotoxicity. Scientific Reports, doi:10.1038/srep38942
Hao, Y., Ren, J., Liu, C., Li, H., Liu, J., Yang, Z., . . . Su, Y. (2014). Zinc protects human kidney cells from depleted uranium induced apoptosis. Basic & Clinical Pharmacology & Toxicology, 114, 271-280. doi:10.1111/bcpt.12167
Hinkle, P. M., Kinsella, P. A., & Osterhoudt, K. C. (1987). Cadmium uptake and toxicity via voltage-sensitive calcium channels. Journal of Biological Chemistry, 262(34), 16333-16337.
Karlsson, H. L., Gustafsson, J., Cronholm, P., & Möller, L. (2009). Size-dependent toxicity of metal oxide particles—A comparison between nano- and micrometer size. Toxicology Letters, 188(2), 112-118. doi:10.1016/j.toxlet.2009.03.014
Lim, H., Lim, J. A., Choi, J. H., Kwon, H. J., Ha, M., Kim, H., & Park, J. D. (2016). Associations of Low Environmental Exposure to Multiple Metals with Renal Tubular Impairment in Korean Adults. Toxicological research, 32(1), 57–64. doi:10.5487/TR.2016.32.1.057
Liu, S., Xu, L., Zhang, T., Ren, G., & Yang, Z. (2010). Oxidative stress and apoptosis induced by nanosized titanium dioxide in PC12 cells. Toxicology, 267, 172-177. doi:10.1016/j.tox.2009.11.012
Liu, X., Yang, W., Guan, Z., Yu, W., Fan, B., Xu, N., & Liao, D. J. (2018). There are only four basic modes of cell death, although there are many ad-hoc variants adapted to different situations. Cell & Bioscience, 8(1), 6. doi:10.1186/s13578-018-0206-6
Miller, A. C., Stewart, M., Brooks, K., Shi, L., & Page, N. (2002). Depleted uranium-catalyzed oxidative DNA damage: Absence of significant alpha particle decay. Journal of Inorganic Biochemistry, 91(1), 246-252. doi:10.1016/S0162-0134(02)00391-4
Miyayama, T., Arai, Y., Suzuki, N., & Hirano, S. (2013). Mitochondrial electron transport is inhibited by disappearance of metallothionein in human bronchial epithelial cells follwoing exposure to silver nitrate. Toxicology, 305, 20-29. doi:10.1016/j.tox.2013.01.004
Muller, D., Houpert, P., Cambar, J., & Henge-Napoli, M. (2006). Role of the sodium-dependent phosphate co-transporters and of the phosphate complexes of uranyl in the cytotoxicity of uranium in LLC-PK1 cells. Toxicology and Applied Pharmacology, 214, 166-177. doi:10.1016/j.taap.2005.12.016
Mezynska, M., Brzoska, M. M., Rogalska, J., & Galicka, A. (2019). Extract from aronia melanocarpa L. berries protects against cadmium-induced lipid peroxidation and oxidative damage to proteins and DNA in the liver: A study using a rat model of environmental human exposure to this xenobiotic. Nutrients, 11, 758. doi:10.3390/nu11040758
Nair, P., Lu, M., Petersen, S., & Ashkenazi, A. (2014). Chapter five - apoptosis initiation through the cell-extrinsic pathway. Methods in Enzymology, 544, 99-128. doi:https://doi.org/10.1016/B978-0-12-417158-9.00005-4
Ozoren, N., & El-Deiry, W. S. (2002). WS. Defining characteristics of types I and II apoptotic cells in response to TRAIL.4(6), 551-557. doi:10.1038/sj.neo.7900270
Pan, Y., Leifer, A., Ruau, D., Neuss, S., Bonrnemann, J., Schmid, G., . . . Jahnen-Dechent, W. (2009). Gold nanoparticles of diameter 1.4 nm trigger necrosis by oxidative stress and mitochondrial damage. Small, 5(8), 2067-2076. doi:10.1002/smll.200900466
Priante, G., Gianesello, L., Ceol, M., Del Prete, D., & Anglani, F. (2019). Cell death in the kidney. International Journal of Molecular Sciences, 20(14), 3598. doi: 10.3390/ijms20143598. doi:10.3390/ijms20143598 [doi]
Rouas, C., Bensoussan, H., Suhard, D., Tessier, C., Grandcolas, L., Rebiere, F., . . . Gueguen, Y. (2010). Distribution of soluble uranium in the nuclear cell compartment at subtoxic concentrations. Chemical Research in Toxicology, 23(12), 1883-1889. doi:10.1021/tx100168c
Sabath, E., & Robles-Osorio, M. L. (2012). Renal health and the environment: Heavy metal nephrotoxicity. Revista Nefrologia, doi:10.3265/Nefrologia.pre2012.Jan.10928
Santos, N. A. G., Catão, C. S., Martins, N. M., Curti, C., Bianchi, M. L. P., & Santos, A. C. (2007). Cisplatin-induced nephrotoxicity is associated with oxidative stress, redox state unbalance, impairment of energetic metabolism and apoptosis in rat kidney mitochondria. Archives of Toxicology, 81(7), 495-504. doi:10.1007/s00204-006-0173-2
Shaki, F., Hosseini, M. J., Ghazi-Khansari, M., & Pourahmad, J. (2012). Toxicity of depleted uranium on isolated rat kidney mitochondria. Biochimica Et Biophysica Acta - General Subjects, 1820(12), 1940-1950. doi:10.1016/j.bbagen.2012.08.015
Small, D. M., Sanchez, W. Y., Roy, S. F., Morais, C., Brooks, H. L., Coombes, J. S., . . . Gobe, G. (2018). N-acetyl-cysteine increases cellular dysfunction in progressive chronic kidney damage after acute kidney injury by dampening endogenousantioxidant responses. American Physiological Society - Renal Physiology, 314, F956-F968. doi:10.1152/ajprenal.00057.2017
Spreckelmeyer, S., Estrada-Ortiz, N., Prins, G. G. H., van der Zee, M., Gammelgaard, B., Sturup, S., . . . Casini, A. (2017). On the toxicity and transportation mechanisms of cisplatin in kidney tissues in comparison to a gold-based cytotoxic agent. Metallomics, 9, 1786. doi:10.1039/c7mt00271h
Tad Eichler, Qing Ma, Caitlin Kelly, Jaya Mishra, Samir Parikh, Richard F. Ransom, Prasad Devarajan, William E. Smoyer, Single and Combination Toxic Metal Exposures Induce Apoptosis in Cultured Murine Podocytes Exclusively via the Extrinsic Caspase 8 Pathway, Toxicological Sciences, Volume 90, Issue 2, April 2006, Pages 392–399, https://doi.org/10.1093/toxsci/kfj106Elmore, S. (2007). Apoptosis: A review of programmed cell death. Toxicologic Pathology, 35(4), 495-516. doi:779478428 [pii]
Thiébault, C., Carrière, M., Milgram, S., Simon, A., Avoscan, L., & Gouget, B. (2007). Uranium induces apoptosis and is genotoxic to normal rat kidney (NRK-52E) proximal cells. Toxicological Sciences : An Official Journal of the Society of Toxicology, 98(2), 479-487. doi:kfm130 [pii]
Turk, E., Kandemir, F. M., Yildirim, S., Caglayan, C., Kucukler, S., & Kuzu, M. (2019). Protective effect of hesperidin on sodium arsenite-induced nephrotoxicity and hepatotoxicity in rats. Biological Trace Element Research, 189, 95-108. doi:10.1007/s12011-018-1443-6
Yu, L., Li, W., Chu, J., Chen, C., Li, X., Tang, W., . . . Xiong, Z. (2021). Uranium inhibits mammalian mitochondrial cytochrome c oxidase and ATP synthase. Environmental Pollution, 271, 116377. doi:10.1016/j.envpol.2020.116377
Zhang, H., Chang, Z., Mehmood, K., Abbas, R. Z., Nabi, F., Rehman, M. U., . . . Zhou, D. (2018). Nano copper induces apoptosis in PK-15 cells via a mitochondria-mediated pathway. Biological Trace Element Research, 181(1), 62-70. doi:10.1007/s12011-017-1024-0